Reaction: Unknown (MNXM1104963) = cis-resveratrol (MNXM47016) + O2 (MNXM735438)
Not balanced or not checked.
Compounds:
- Unknown (MNXM1104963; sabiorkM:7)
- cis-resveratrol (MNXM47016; chebi:36002), C14H12O3, charge 0, SMILES OC1=CC=C(/C=C\C2=CC(O)=CC(O)=C2)C=C1
- O2 (MNXM735438; chebi:15379), O2, charge 0, SMILES O=O

The same reaction in each source database:
- SABIO-RK: O2 + cis-Resveratrol = Unknown

Names: linoleate 13S-lipoxygenase
EC numbers: 1.13.11.12 (linoleate 13S-lipoxygenase)
Source identifiers: SABIO-RK 8170
MetaNetX MNXR141777
